# 1-O-trans-cinnamoyl-beta-D-glucopyranose:alcohol O-cinnamoyltransferase
KEGG reaction R04410

Equation:
trans-Cinnamoyl beta-D-glucoside + Ethanol <=> Ethyl cinnamate + D-Glucose

Compounds:
* D-Glucose (C00031, C6H12O6)
* Ethanol (C00469, C2H6O)
* trans-Cinnamoyl beta-D-glucoside (C04164, C15H18O7)
* Ethyl cinnamate (C06359, C11H12O2)

Substrate-product pairs:
* Ethanol / Ethyl cinnamate (RC00041)
* D-Glucose / trans-Cinnamoyl beta-D-glucoside (RC00055)

Enzymes:
* alcohol O-cinnamoyltransferase (EC 2.3.1.152)
